crx (ZFIN:ZDB-GENE-010403-1)
GO-CAM causal activity model. Organism: Danio rerio.

Annotated activities:
- crx has DNA binding [direct assay: PMID 15964232]
- crx acts causally upstream of or within eye development [mutant phenotype: PMID 15081370]
- crx acts causally upstream of or within neuron differentiation [mutant phenotype: PMID 15081370]
- crx acts causally upstream of or within eye photoreceptor cell development [mutant phenotype: PMID 15081370]
- crx acts causally upstream of or within visual perception [mutant phenotype: PMID 20333246]
- crx acts causally upstream of or within negative regulation of retinal cell programmed cell death [mutant phenotype: PMID 15081370]